Caption: a C2H4 perception model of plant receptor and corresponding intracellular signaling pathway; b Bioinspired C2H4 sensing strategy based on a synthesized Cu2Cyt complex that mimics the Cu⁺-coordinated active site of the plant receptor. Upon C2H4 binding, the sulfur bridged Cu(I) center enables specific recognition and triggers electron transfer within the Cu2Cyt/MXene heterostructure, resulting in resistance-related response
Paper: A plant-receptor-inspired cuprous complex for wearable trace-level ethylene gas sensing. Lulu Xu, et al. Nat Commun. 2026;17(NA). PMC13237226, F1
Pathway figure: The biomimetic C2H4 recognition mechanism
